Reaction catalysed:
- oxaloacetate + acetyl-CoA + H2O = citrate + CoA + H(+)
Rhea reactions: oxaloacetate + acetyl-CoA + H2O = citrate + CoA + H(+) (RHEA:16845)
Cofactors recorded on its proteins: Mn(2+) (3), Co(2+) (2), Mg(2+) (1)

Swiss-Prot proteins (3 in 3 organisms):
- Clostridium kluyveri (strain ATCC 8527 / DSM 555 / NBRC 12016 / NCIMB 10680 / K1): CKL_0973 (A5N6T4)
- Dehalococcoides mccartyi (strain CBDB1): cbdbA1708 (P0DO96)
- Syntrophus aciditrophicus (strain SB): SYNAS_14740 (Q2LTE1)

This is EC 2.3.3.3, citrate (Re)-synthase.
Other names: (R)-citrate synthase; citrate oxaloacetate-lyase [(pro-3R)-CH2COO(-)->acetyl-CoA]; Re-citrate-synthase
Class: Transferases (EC 2.-.-.-) > Acyltransferases (EC 2.3.-.-) > Acyl groups converted into alkyl groups on transfer (EC 2.3.3.-)
Comments:
- This enzyme is inactivated by oxygen and is found in some anaerobes.
- Its stereospecificity is opposite to that of EC 2.3.3.1.
- Formerly EC 4.1.3.28.
